BioModels MODEL9087474843: Hayer2005_AMPAR_CaMKII_weak_coupling (part 3 of 7)

Publication: PMID 16110334

77. PP2A_slash_PP2A_minus_dephosph_minus_I1_2: PP2A_slash_PP2A_minus_dephosph_minus_I1_slash_PP2A_minus_dephosph_minus_I1_cplx [geometry] => PP1_slash_I1 [geometry] + PP2A [geometry]
   rate = k3 * PP2A_slash_PP2A_minus_dephosph_minus_I1_slash_PP2A_minus_dephosph_minus_I1_cplx
   with k3 = 1.8e-16 litre second^-1
78. PP2A_slash_PP2A_minus_dephosph_minus_PP1_minus_I_star__1: PP1_slash_PP1_minus_I1_star_ [geometry] + PP2A [geometry] <=> PP2A_slash_PP2A_minus_dephosph_minus_PP1_minus_I_star__slash_PP2A_minus_dephosph_minus_PP1_minus_I_star__cplx [geometry]
   rate = k1 * PP1_slash_PP1_minus_I1_star_ * PP2A - k2 * PP2A_slash_PP2A_minus_dephosph_minus_PP1_minus_I_star__slash_PP2A_minus_dephosph_minus_PP1_minus_I_star__cplx
   with k1 = 5.81256e-17 litre^2 10^-6 mole^-1 second^-1, k2 = 7.50006e-16 litre second^-1
   k1 changed from 3.3e-6 to 6.6e-6
79. PP2A_slash_PP2A_minus_dephosph_minus_PP1_minus_I_star__2: PP2A_slash_PP2A_minus_dephosph_minus_PP1_minus_I_star__slash_PP2A_minus_dephosph_minus_PP1_minus_I_star__cplx [geometry] => PP1_slash_PP1_minus_I1 [geometry] + PP2A [geometry]
   rate = k3 * PP2A_slash_PP2A_minus_dephosph_minus_PP1_minus_I_star__slash_PP2A_minus_dephosph_minus_PP1_minus_I_star__cplx
   with k3 = 1.8e-16 litre second^-1
80. PP2A_slash_PP2A_minus_dephosph_minus_I1_PSD_1: PP1_PSD_slash_I1_star_ [geometry_sbo_1_sbc_] + PP2A [geometry] <=> PP2A_slash_PP2A_minus_dephosph_minus_I1_PSD_slash_PP2A_minus_dephosph_minus_I1_PSD_cplx [geometry]
   rate = k1 * PP1_PSD_slash_I1_star_ * PP2A - k2 * PP2A_slash_PP2A_minus_dephosph_minus_I1_PSD_slash_PP2A_minus_dephosph_minus_I1_PSD_cplx
   with k1 = 6.4584e-18 litre^2 10^-6 mole^-1 second^-1, k2 = 7.50006e-16 litre second^-1
   PP2A does most of the dephosph of I1 at basal Ca levels. See the review by Cohen in Ann Rev Biochem 1989. For now, lets halve Km. k1 was 3.3e-6, now 6.6e-6
81. PP2A_slash_PP2A_minus_dephosph_minus_I1_PSD_2: PP2A_slash_PP2A_minus_dephosph_minus_I1_PSD_slash_PP2A_minus_dephosph_minus_I1_PSD_cplx [geometry] => PP1_PSD_slash_I1 [geometry_sbo_1_sbc_] + PP2A [geometry]
   rate = k3 * PP2A_slash_PP2A_minus_dephosph_minus_I1_PSD_slash_PP2A_minus_dephosph_minus_I1_PSD_cplx
   with k3 = 1.8e-16 litre second^-1
82. PP2A_slash_PP2A_minus_dephosph_minus_PP1_minus_I_star__PSD_1: PP1_PSD_slash_PP1_minus_I1_star_ [geometry_sbo_1_sbc_] + PP2A [geometry] <=> PP2A_slash_PP2A_minus_dephosph_minus_PP1_minus_I_star__PSD_slash_PP2A_minus_dephosph_minus_PP1_minus_I_star__PSD_cplx [geometry]
   rate = k1 * PP1_PSD_slash_PP1_minus_I1_star_ * PP2A - k2 * PP2A_slash_PP2A_minus_dephosph_minus_PP1_minus_I_star__PSD_slash_PP2A_minus_dephosph_minus_PP1_minus_I_star__PSD_cplx
   with k1 = 6.4584e-18 litre^2 10^-6 mole^-1 second^-1, k2 = 7.50006e-16 litre second^-1
   k1 changed from 3.3e-6 to 6.6e-6
83. PP2A_slash_PP2A_minus_dephosph_minus_PP1_minus_I_star__PSD_2: PP2A_slash_PP2A_minus_dephosph_minus_PP1_minus_I_star__PSD_slash_PP2A_minus_dephosph_minus_PP1_minus_I_star__PSD_cplx [geometry] => PP1_PSD_slash_PP1_minus_I1 [geometry_sbo_1_sbc_] + PP2A [geometry]
   rate = k3 * PP2A_slash_PP2A_minus_dephosph_minus_PP1_minus_I_star__PSD_slash_PP2A_minus_dephosph_minus_PP1_minus_I_star__PSD_cplx
   with k3 = 1.8e-16 litre second^-1
84. PP2B_slash_CaM_Ca_n_minus_CaNAB_slash_dephosph_neurogranin_1: CaM_slash_neurogranin_star_ [geometry] + PP2B_slash_CaM_Ca_n_minus_CaNAB [geometry] <=> PP2B_slash_CaM_Ca_n_minus_CaNAB_slash_dephosph_neurogranin_slash_dephosph_neurogranin_cplx [geometry]
   rate = k1 * CaM_slash_neurogranin_star_ * PP2B_slash_CaM_Ca_n_minus_CaNAB - k2 * PP2B_slash_CaM_Ca_n_minus_CaNAB_slash_dephosph_neurogranin_slash_dephosph_neurogranin_cplx
   with k1 = 3.00241e-17 litre^2 10^-6 mole^-1 second^-1, k2 = 2.403e-16 litre second^-1
   From Seki et al ABB 316(2):673-679
85. PP2B_slash_CaM_Ca_n_minus_CaNAB_slash_dephosph_neurogranin_2: PP2B_slash_CaM_Ca_n_minus_CaNAB_slash_dephosph_neurogranin_slash_dephosph_neurogranin_cplx [geometry] => CaM_slash_neurogranin [geometry] + PP2B_slash_CaM_Ca_n_minus_CaNAB [geometry]
   rate = k3 * PP2B_slash_CaM_Ca_n_minus_CaNAB_slash_dephosph_neurogranin_slash_dephosph_neurogranin_cplx
   with k3 = 6.03e-17 litre second^-1
86. PP2B_slash_CaM_Ca_n_minus_CaNAB_slash_dephosph_inhib1_1: PP1_slash_I1_star_ [geometry] + PP2B_slash_CaM_Ca_n_minus_CaNAB [geometry] <=> PP2B_slash_CaM_Ca_n_minus_CaNAB_slash_dephosph_inhib1_slash_dephosph_inhib1_cplx [geometry]
   rate = k1 * PP1_slash_I1_star_ * PP2B_slash_CaM_Ca_n_minus_CaNAB - k2 * PP2B_slash_CaM_Ca_n_minus_CaNAB_slash_dephosph_inhib1_slash_dephosph_inhib1_cplx
   with k1 = 3.07798e-17 litre^2 10^-6 mole^-1 second^-1, k2 = 1.224e-16 litre second^-1
87. PP2B_slash_CaM_Ca_n_minus_CaNAB_slash_dephosph_inhib1_2: PP2B_slash_CaM_Ca_n_minus_CaNAB_slash_dephosph_inhib1_slash_dephosph_inhib1_cplx [geometry] => PP1_slash_I1 [geometry] + PP2B_slash_CaM_Ca_n_minus_CaNAB [geometry]
   rate = k3 * PP2B_slash_CaM_Ca_n_minus_CaNAB_slash_dephosph_inhib1_slash_dephosph_inhib1_cplx
   with k3 = 3.06e-17 litre second^-1
88. PP2B_slash_CaM_Ca_n_minus_CaNAB_slash_dephosph_minus_PP1_minus_I_star__1: PP1_slash_PP1_minus_I1_star_ [geometry] + PP2B_slash_CaM_Ca_n_minus_CaNAB [geometry] <=> PP2B_slash_CaM_Ca_n_minus_CaNAB_slash_dephosph_minus_PP1_minus_I_star__slash_dephosph_minus_PP1_minus_I_star__cplx [geometry]
   rate = k1 * PP1_slash_PP1_minus_I1_star_ * PP2B_slash_CaM_Ca_n_minus_CaNAB - k2 * PP2B_slash_CaM_Ca_n_minus_CaNAB_slash_dephosph_minus_PP1_minus_I_star__slash_dephosph_minus_PP1_minus_I_star__cplx
   with k1 = 3.07798e-17 litre^2 10^-6 mole^-1 second^-1, k2 = 1.224e-16 litre second^-1
89. PP2B_slash_CaM_Ca_n_minus_CaNAB_slash_dephosph_minus_PP1_minus_I_star__2: PP2B_slash_CaM_Ca_n_minus_CaNAB_slash_dephosph_minus_PP1_minus_I_star__slash_dephosph_minus_PP1_minus_I_star__cplx [geometry] => PP1_slash_PP1_minus_I1 [geometry] + PP2B_slash_CaM_Ca_n_minus_CaNAB [geometry]
   rate = k3 * PP2B_slash_CaM_Ca_n_minus_CaNAB_slash_dephosph_minus_PP1_minus_I_star__slash_dephosph_minus_PP1_minus_I_star__cplx
   with k3 = 3.06e-17 litre second^-1
90. PP2B_slash_CaM_Ca_n_minus_CaNAB_slash_dephosph_inhib1_PSD_1: PP1_PSD_slash_I1_star_ [geometry_sbo_1_sbc_] + PP2B_slash_CaM_Ca_n_minus_CaNAB [geometry] <=> PP2B_slash_CaM_Ca_n_minus_CaNAB_slash_dephosph_inhib1_PSD_slash_dephosph_inhib1_PSD_cplx [geometry]
   rate = k1 * PP1_PSD_slash_I1_star_ * PP2B_slash_CaM_Ca_n_minus_CaNAB - k2 * PP2B_slash_CaM_Ca_n_minus_CaNAB_slash_dephosph_inhib1_PSD_slash_dephosph_inhib1_PSD_cplx
   with k1 = 3.42004e-18 litre^2 10^-6 mole^-1 second^-1, k2 = 1.224e-16 litre second^-1
91. PP2B_slash_CaM_Ca_n_minus_CaNAB_slash_dephosph_inhib1_PSD_2: PP2B_slash_CaM_Ca_n_minus_CaNAB_slash_dephosph_inhib1_PSD_slash_dephosph_inhib1_PSD_cplx [geometry] => PP1_PSD_slash_I1 [geometry_sbo_1_sbc_] + PP2B_slash_CaM_Ca_n_minus_CaNAB [geometry]
   rate = k3 * PP2B_slash_CaM_Ca_n_minus_CaNAB_slash_dephosph_inhib1_PSD_slash_dephosph_inhib1_PSD_cplx
   with k3 = 3.06e-17 litre second^-1
92. PP2B_slash_CaM_Ca_n_minus_CaNAB_slash_dephosph_minus_PP1_minus_I_star__PSD_1: PP1_PSD_slash_PP1_minus_I1_star_ [geometry_sbo_1_sbc_] + PP2B_slash_CaM_Ca_n_minus_CaNAB [geometry] <=> PP2B_slash_CaM_Ca_n_minus_CaNAB_slash_dephosph_minus_PP1_minus_I_star__PSD_slash_dephosph_minus_PP1_minus_I_star__PSD_cplx [geometry]
   rate = k1 * PP1_PSD_slash_PP1_minus_I1_star_ * PP2B_slash_CaM_Ca_n_minus_CaNAB - k2 * PP2B_slash_CaM_Ca_n_minus_CaNAB_slash_dephosph_minus_PP1_minus_I_star__PSD_slash_dephosph_minus_PP1_minus_I_star__PSD_cplx
   with k1 = 3.42004e-18 litre^2 10^-6 mole^-1 second^-1, k2 = 1.224e-16 litre second^-1
93. PP2B_slash_CaM_Ca_n_minus_CaNAB_slash_dephosph_minus_PP1_minus_I_star__PSD_2: PP2B_slash_CaM_Ca_n_minus_CaNAB_slash_dephosph_minus_PP1_minus_I_star__PSD_slash_dephosph_minus_PP1_minus_I_star__PSD_cplx [geometry] => PP1_PSD_slash_PP1_minus_I1 [geometry_sbo_1_sbc_] + PP2B_slash_CaM_Ca_n_minus_CaNAB [geometry]
   rate = k3 * PP2B_slash_CaM_Ca_n_minus_CaNAB_slash_dephosph_minus_PP1_minus_I_star__PSD_slash_dephosph_minus_PP1_minus_I_star__PSD_cplx
   with k3 = 3.06e-17 litre second^-1
94. PP2B_slash_CaM_Ca_n_minus_CaNAB_slash_PP2B_sbo_17_sbc__1: AMPAR_slash_A845_star__B [geometry] + PP2B_slash_CaM_Ca_n_minus_CaNAB [geometry] <=> PP2B_slash_CaM_Ca_n_minus_CaNAB_slash_PP2B_sbo_17_sbc__slash_PP2B_sbo_17_sbc__cplx [geometry]
   rate = k1 * AMPAR_slash_A845_star__B * PP2B_slash_CaM_Ca_n_minus_CaNAB - k2 * PP2B_slash_CaM_Ca_n_minus_CaNAB_slash_PP2B_sbo_17_sbc__slash_PP2B_sbo_17_sbc__cplx
   with k1 = 1.81064e-16 litre^2 10^-6 mole^-1 second^-1, k2 = 7.2e-16 litre second^-1
95. PP2B_slash_CaM_Ca_n_minus_CaNAB_slash_PP2B_sbo_17_sbc__2: PP2B_slash_CaM_Ca_n_minus_CaNAB_slash_PP2B_sbo_17_sbc__slash_PP2B_sbo_17_sbc__cplx [geometry] => AMPAR_slash_A_B [geometry] + PP2B_slash_CaM_Ca_n_minus_CaNAB [geometry]
   rate = k3 * PP2B_slash_CaM_Ca_n_minus_CaNAB_slash_PP2B_sbo_17_sbc__slash_PP2B_sbo_17_sbc__cplx
   with k3 = 1.8e-16 litre second^-1
96. PP2B_slash_CaM_Ca_n_minus_CaNAB_slash_PP2B_sbo_18_sbc__1: AMPAR_slash_A831_star_845_star__B [geometry] + PP2B_slash_CaM_Ca_n_minus_CaNAB [geometry] <=> PP2B_slash_CaM_Ca_n_minus_CaNAB_slash_PP2B_sbo_18_sbc__slash_PP2B_sbo_18_sbc__cplx [geometry]
   rate = k1 * AMPAR_slash_A831_star_845_star__B * PP2B_slash_CaM_Ca_n_minus_CaNAB - k2 * PP2B_slash_CaM_Ca_n_minus_CaNAB_slash_PP2B_sbo_18_sbc__slash_PP2B_sbo_18_sbc__cplx
   with k1 = 1.81064e-16 litre^2 10^-6 mole^-1 second^-1, k2 = 7.2e-16 litre second^-1
97. PP2B_slash_CaM_Ca_n_minus_CaNAB_slash_PP2B_sbo_18_sbc__2: PP2B_slash_CaM_Ca_n_minus_CaNAB_slash_PP2B_sbo_18_sbc__slash_PP2B_sbo_18_sbc__cplx [geometry] => AMPAR_slash_A831_star__B [geometry] + PP2B_slash_CaM_Ca_n_minus_CaNAB [geometry]
   rate = k3 * PP2B_slash_CaM_Ca_n_minus_CaNAB_slash_PP2B_sbo_18_sbc__slash_PP2B_sbo_18_sbc__cplx
   with k3 = 1.8e-16 litre second^-1
98. PP2B_slash_CaM_Ca_n_minus_CaNAB_slash_PP2B_sbo_19_sbc__1: AMPAR_slash_A845_star__B831_star_ [geometry] + PP2B_slash_CaM_Ca_n_minus_CaNAB [geometry] <=> PP2B_slash_CaM_Ca_n_minus_CaNAB_slash_PP2B_sbo_19_sbc__slash_PP2B_sbo_19_sbc__cplx [geometry]
   rate = k1 * AMPAR_slash_A845_star__B831_star_ * PP2B_slash_CaM_Ca_n_minus_CaNAB - k2 * PP2B_slash_CaM_Ca_n_minus_CaNAB_slash_PP2B_sbo_19_sbc__slash_PP2B_sbo_19_sbc__cplx
   with k1 = 1.81064e-16 litre^2 10^-6 mole^-1 second^-1, k2 = 7.2e-16 litre second^-1
99. PP2B_slash_CaM_Ca_n_minus_CaNAB_slash_PP2B_sbo_19_sbc__2: PP2B_slash_CaM_Ca_n_minus_CaNAB_slash_PP2B_sbo_19_sbc__slash_PP2B_sbo_19_sbc__cplx [geometry] => AMPAR_slash_A_B831_star_ [geometry] + PP2B_slash_CaM_Ca_n_minus_CaNAB [geometry]
   rate = k3 * PP2B_slash_CaM_Ca_n_minus_CaNAB_slash_PP2B_sbo_19_sbc__slash_PP2B_sbo_19_sbc__cplx
   with k3 = 1.8e-16 litre second^-1
100. PP2B_slash_CaM_Ca_n_minus_CaNAB_slash_PP2B_sbo_20_sbc__1: AMPAR_slash_A831_star_845_star__B831_star_ [geometry] + PP2B_slash_CaM_Ca_n_minus_CaNAB [geometry] <=> PP2B_slash_CaM_Ca_n_minus_CaNAB_slash_PP2B_sbo_20_sbc__slash_PP2B_sbo_20_sbc__cplx [geometry]
   rate = k1 * AMPAR_slash_A831_star_845_star__B831_star_ * PP2B_slash_CaM_Ca_n_minus_CaNAB - k2 * PP2B_slash_CaM_Ca_n_minus_CaNAB_slash_PP2B_sbo_20_sbc__slash_PP2B_sbo_20_sbc__cplx
   with k1 = 1.81064e-16 litre^2 10^-6 mole^-1 second^-1, k2 = 7.2e-16 litre second^-1
101. PP2B_slash_CaM_Ca_n_minus_CaNAB_slash_PP2B_sbo_20_sbc__2: PP2B_slash_CaM_Ca_n_minus_CaNAB_slash_PP2B_sbo_20_sbc__slash_PP2B_sbo_20_sbc__cplx [geometry] => AMPAR_slash_A831_star__B831_star_ [geometry] + PP2B_slash_CaM_Ca_n_minus_CaNAB [geometry]
   rate = k3 * PP2B_slash_CaM_Ca_n_minus_CaNAB_slash_PP2B_sbo_20_sbc__slash_PP2B_sbo_20_sbc__cplx
   with k3 = 1.8e-16 litre second^-1
102. PP2B_slash_CaM_Ca_n_minus_CaNAB_slash_PP2B_sbo_21_sbc__1: AMPAR_slash_A_B845_star_ [geometry] + PP2B_slash_CaM_Ca_n_minus_CaNAB [geometry] <=> PP2B_slash_CaM_Ca_n_minus_CaNAB_slash_PP2B_sbo_21_sbc__slash_PP2B_sbo_21_sbc__cplx [geometry]
   rate = k1 * AMPAR_slash_A_B845_star_ * PP2B_slash_CaM_Ca_n_minus_CaNAB - k2 * PP2B_slash_CaM_Ca_n_minus_CaNAB_slash_PP2B_sbo_21_sbc__slash_PP2B_sbo_21_sbc__cplx
   with k1 = 1.81064e-16 litre^2 10^-6 mole^-1 second^-1, k2 = 7.2e-16 litre second^-1
103. PP2B_slash_CaM_Ca_n_minus_CaNAB_slash_PP2B_sbo_21_sbc__2: PP2B_slash_CaM_Ca_n_minus_CaNAB_slash_PP2B_sbo_21_sbc__slash_PP2B_sbo_21_sbc__cplx [geometry] => AMPAR_slash_A_B [geometry] + PP2B_slash_CaM_Ca_n_minus_CaNAB [geometry]
   rate = k3 * PP2B_slash_CaM_Ca_n_minus_CaNAB_slash_PP2B_sbo_21_sbc__slash_PP2B_sbo_21_sbc__cplx
   with k3 = 1.8e-16 litre second^-1
104. PP2B_slash_CaM_Ca_n_minus_CaNAB_slash_PP2B_sbo_22_sbc__1: AMPAR_slash_A831_star__B845_star_ [geometry] + PP2B_slash_CaM_Ca_n_minus_CaNAB [geometry] <=> PP2B_slash_CaM_Ca_n_minus_CaNAB_slash_PP2B_sbo_22_sbc__slash_PP2B_sbo_22_sbc__cplx [geometry]
   rate = k1 * AMPAR_slash_A831_star__B845_star_ * PP2B_slash_CaM_Ca_n_minus_CaNAB - k2 * PP2B_slash_CaM_Ca_n_minus_CaNAB_slash_PP2B_sbo_22_sbc__slash_PP2B_sbo_22_sbc__cplx
   with k1 = 1.81064e-16 litre^2 10^-6 mole^-1 second^-1, k2 = 7.2e-16 litre second^-1
105. PP2B_slash_CaM_Ca_n_minus_CaNAB_slash_PP2B_sbo_22_sbc__2: PP2B_slash_CaM_Ca_n_minus_CaNAB_slash_PP2B_sbo_22_sbc__slash_PP2B_sbo_22_sbc__cplx [geometry] => AMPAR_slash_A831_star__B [geometry] + PP2B_slash_CaM_Ca_n_minus_CaNAB [geometry]
   rate = k3 * PP2B_slash_CaM_Ca_n_minus_CaNAB_slash_PP2B_sbo_22_sbc__slash_PP2B_sbo_22_sbc__cplx
   with k3 = 1.8e-16 litre second^-1
106. PP2B_slash_CaM_Ca_n_minus_CaNAB_slash_PP2B_sbo_23_sbc__1: AMPAR_slash_A_B831_star_845_star_ [geometry] + PP2B_slash_CaM_Ca_n_minus_CaNAB [geometry] <=> PP2B_slash_CaM_Ca_n_minus_CaNAB_slash_PP2B_sbo_23_sbc__slash_PP2B_sbo_23_sbc__cplx [geometry]
   rate = k1 * AMPAR_slash_A_B831_star_845_star_ * PP2B_slash_CaM_Ca_n_minus_CaNAB - k2 * PP2B_slash_CaM_Ca_n_minus_CaNAB_slash_PP2B_sbo_23_sbc__slash_PP2B_sbo_23_sbc__cplx
   with k1 = 1.81064e-16 litre^2 10^-6 mole^-1 second^-1, k2 = 7.2e-16 litre second^-1
107. PP2B_slash_CaM_Ca_n_minus_CaNAB_slash_PP2B_sbo_23_sbc__2: PP2B_slash_CaM_Ca_n_minus_CaNAB_slash_PP2B_sbo_23_sbc__slash_PP2B_sbo_23_sbc__cplx [geometry] => AMPAR_slash_A_B831_star_ [geometry] + PP2B_slash_CaM_Ca_n_minus_CaNAB [geometry]
   rate = k3 * PP2B_slash_CaM_Ca_n_minus_CaNAB_slash_PP2B_sbo_23_sbc__slash_PP2B_sbo_23_sbc__cplx
   with k3 = 1.8e-16 litre second^-1
108. PP2B_slash_CaM_Ca_n_minus_CaNAB_slash_PP2B_sbo_24_sbc__1: AMPAR_slash_A831_star__B831_star_845_star_ [geometry] + PP2B_slash_CaM_Ca_n_minus_CaNAB [geometry] <=> PP2B_slash_CaM_Ca_n_minus_CaNAB_slash_PP2B_sbo_24_sbc__slash_PP2B_sbo_24_sbc__cplx [geometry]
   rate = k1 * AMPAR_slash_A831_star__B831_star_845_star_ * PP2B_slash_CaM_Ca_n_minus_CaNAB - k2 * PP2B_slash_CaM_Ca_n_minus_CaNAB_slash_PP2B_sbo_24_sbc__slash_PP2B_sbo_24_sbc__cplx
   with k1 = 1.81064e-16 litre^2 10^-6 mole^-1 second^-1, k2 = 7.2e-16 litre second^-1
109. PP2B_slash_CaM_Ca_n_minus_CaNAB_slash_PP2B_sbo_24_sbc__2: PP2B_slash_CaM_Ca_n_minus_CaNAB_slash_PP2B_sbo_24_sbc__slash_PP2B_sbo_24_sbc__cplx [geometry] => AMPAR_slash_A831_star__B831_star_ [geometry] + PP2B_slash_CaM_Ca_n_minus_CaNAB [geometry]
   rate = k3 * PP2B_slash_CaM_Ca_n_minus_CaNAB_slash_PP2B_sbo_24_sbc__slash_PP2B_sbo_24_sbc__cplx
   with k3 = 1.8e-16 litre second^-1
110. PP2B_slash_CaM_Ca_n_minus_CaNAB_slash_PP2B_sbo_25_sbc__1: AMPAR_slash_A845_star__B845_star_ [geometry] + PP2B_slash_CaM_Ca_n_minus_CaNAB [geometry] <=> PP2B_slash_CaM_Ca_n_minus_CaNAB_slash_PP2B_sbo_25_sbc__slash_PP2B_sbo_25_sbc__cplx [geometry]
   rate = k1 * AMPAR_slash_A845_star__B845_star_ * PP2B_slash_CaM_Ca_n_minus_CaNAB - k2 * PP2B_slash_CaM_Ca_n_minus_CaNAB_slash_PP2B_sbo_25_sbc__slash_PP2B_sbo_25_sbc__cplx
   with k1 = 1.81064e-16 litre^2 10^-6 mole^-1 second^-1, k2 = 7.2e-16 litre second^-1
111. PP2B_slash_CaM_Ca_n_minus_CaNAB_slash_PP2B_sbo_25_sbc__2: PP2B_slash_CaM_Ca_n_minus_CaNAB_slash_PP2B_sbo_25_sbc__slash_PP2B_sbo_25_sbc__cplx [geometry] => AMPAR_slash_A_B845_star_ [geometry] + PP2B_slash_CaM_Ca_n_minus_CaNAB [geometry]
   rate = k3 * PP2B_slash_CaM_Ca_n_minus_CaNAB_slash_PP2B_sbo_25_sbc__slash_PP2B_sbo_25_sbc__cplx
   with k3 = 1.8e-16 litre second^-1
112. PP2B_slash_CaM_Ca_n_minus_CaNAB_slash_PP2B_sbo_26_sbc__1: AMPAR_slash_A831_star_845_star__B845_star_ [geometry] + PP2B_slash_CaM_Ca_n_minus_CaNAB [geometry] <=> PP2B_slash_CaM_Ca_n_minus_CaNAB_slash_PP2B_sbo_26_sbc__slash_PP2B_sbo_26_sbc__cplx [geometry]
   rate = k1 * AMPAR_slash_A831_star_845_star__B845_star_ * PP2B_slash_CaM_Ca_n_minus_CaNAB - k2 * PP2B_slash_CaM_Ca_n_minus_CaNAB_slash_PP2B_sbo_26_sbc__slash_PP2B_sbo_26_sbc__cplx
   with k1 = 1.81064e-16 litre^2 10^-6 mole^-1 second^-1, k2 = 7.2e-16 litre second^-1
113. PP2B_slash_CaM_Ca_n_minus_CaNAB_slash_PP2B_sbo_26_sbc__2: PP2B_slash_CaM_Ca_n_minus_CaNAB_slash_PP2B_sbo_26_sbc__slash_PP2B_sbo_26_sbc__cplx [geometry] => AMPAR_slash_A831_star__B845_star_ [geometry] + PP2B_slash_CaM_Ca_n_minus_CaNAB [geometry]
   rate = k3 * PP2B_slash_CaM_Ca_n_minus_CaNAB_slash_PP2B_sbo_26_sbc__slash_PP2B_sbo_26_sbc__cplx
   with k3 = 1.8e-16 litre second^-1
114. PP2B_slash_CaM_Ca_n_minus_CaNAB_slash_PP2B_sbo_27_sbc__1: AMPAR_slash_A845_star__B831_star_845_star_ [geometry] + PP2B_slash_CaM_Ca_n_minus_CaNAB [geometry] <=> PP2B_slash_CaM_Ca_n_minus_CaNAB_slash_PP2B_sbo_27_sbc__slash_PP2B_sbo_27_sbc__cplx [geometry]
   rate = k1 * AMPAR_slash_A845_star__B831_star_845_star_ * PP2B_slash_CaM_Ca_n_minus_CaNAB - k2 * PP2B_slash_CaM_Ca_n_minus_CaNAB_slash_PP2B_sbo_27_sbc__slash_PP2B_sbo_27_sbc__cplx
   with k1 = 1.81064e-16 litre^2 10^-6 mole^-1 second^-1, k2 = 7.2e-16 litre second^-1
115. PP2B_slash_CaM_Ca_n_minus_CaNAB_slash_PP2B_sbo_27_sbc__2: PP2B_slash_CaM_Ca_n_minus_CaNAB_slash_PP2B_sbo_27_sbc__slash_PP2B_sbo_27_sbc__cplx [geometry] => AMPAR_slash_A_B831_star_845_star_ [geometry] + PP2B_slash_CaM_Ca_n_minus_CaNAB [geometry]
   rate = k3 * PP2B_slash_CaM_Ca_n_minus_CaNAB_slash_PP2B_sbo_27_sbc__slash_PP2B_sbo_27_sbc__cplx
   with k3 = 1.8e-16 litre second^-1
116. PP2B_slash_CaM_Ca_n_minus_CaNAB_slash_PP2B_sbo_28_sbc__1: AMPAR_slash_A835_star_845_star__B835_star_845_star_ [geometry] + PP2B_slash_CaM_Ca_n_minus_CaNAB [geometry] <=> PP2B_slash_CaM_Ca_n_minus_CaNAB_slash_PP2B_sbo_28_sbc__slash_PP2B_sbo_28_sbc__cplx [geometry]
   rate = k1 * AMPAR_slash_A835_star_845_star__B835_star_845_star_ * PP2B_slash_CaM_Ca_n_minus_CaNAB - k2 * PP2B_slash_CaM_Ca_n_minus_CaNAB_slash_PP2B_sbo_28_sbc__slash_PP2B_sbo_28_sbc__cplx
   with k1 = 1.81064e-16 litre^2 10^-6 mole^-1 second^-1, k2 = 7.2e-16 litre second^-1
117. PP2B_slash_CaM_Ca_n_minus_CaNAB_slash_PP2B_sbo_28_sbc__2: PP2B_slash_CaM_Ca_n_minus_CaNAB_slash_PP2B_sbo_28_sbc__slash_PP2B_sbo_28_sbc__cplx [geometry] => AMPAR_slash_A831_star__B831_star_845_star_ [geometry] + PP2B_slash_CaM_Ca_n_minus_CaNAB [geometry]
   rate = k3 * PP2B_slash_CaM_Ca_n_minus_CaNAB_slash_PP2B_sbo_28_sbc__slash_PP2B_sbo_28_sbc__cplx
   with k3 = 1.8e-16 litre second^-1
118. PP2B_slash_CaM_Ca_n_minus_CaNAB_slash_PP2B_sbo_29_sbc__1: AMPAR_slash_A845_star__B845_star_ [geometry] + PP2B_slash_CaM_Ca_n_minus_CaNAB [geometry] <=> PP2B_slash_CaM_Ca_n_minus_CaNAB_slash_PP2B_sbo_29_sbc__slash_PP2B_sbo_29_sbc__cplx [geometry]
   rate = k1 * AMPAR_slash_A845_star__B845_star_ * PP2B_slash_CaM_Ca_n_minus_CaNAB - k2 * PP2B_slash_CaM_Ca_n_minus_CaNAB_slash_PP2B_sbo_29_sbc__slash_PP2B_sbo_29_sbc__cplx
   with k1 = 1.81064e-16 litre^2 10^-6 mole^-1 second^-1, k2 = 7.2e-16 litre second^-1
119. PP2B_slash_CaM_Ca_n_minus_CaNAB_slash_PP2B_sbo_29_sbc__2: PP2B_slash_CaM_Ca_n_minus_CaNAB_slash_PP2B_sbo_29_sbc__slash_PP2B_sbo_29_sbc__cplx [geometry] => AMPAR_slash_A845_star__B [geometry] + PP2B_slash_CaM_Ca_n_minus_CaNAB [geometry]
   rate = k3 * PP2B_slash_CaM_Ca_n_minus_CaNAB_slash_PP2B_sbo_29_sbc__slash_PP2B_sbo_29_sbc__cplx
   with k3 = 1.8e-16 litre second^-1
120. PP2B_slash_CaM_Ca_n_minus_CaNAB_slash_PP2B_sbo_30_sbc__1: AMPAR_slash_A831_star_845_star__B845_star_ [geometry] + PP2B_slash_CaM_Ca_n_minus_CaNAB [geometry] <=> PP2B_slash_CaM_Ca_n_minus_CaNAB_slash_PP2B_sbo_30_sbc__slash_PP2B_sbo_30_sbc__cplx [geometry]
   rate = k1 * AMPAR_slash_A831_star_845_star__B845_star_ * PP2B_slash_CaM_Ca_n_minus_CaNAB - k2 * PP2B_slash_CaM_Ca_n_minus_CaNAB_slash_PP2B_sbo_30_sbc__slash_PP2B_sbo_30_sbc__cplx
   with k1 = 1.81064e-16 litre^2 10^-6 mole^-1 second^-1, k2 = 7.2e-16 litre second^-1
121. PP2B_slash_CaM_Ca_n_minus_CaNAB_slash_PP2B_sbo_30_sbc__2: PP2B_slash_CaM_Ca_n_minus_CaNAB_slash_PP2B_sbo_30_sbc__slash_PP2B_sbo_30_sbc__cplx [geometry] => AMPAR_slash_A831_star_845_star__B [geometry] + PP2B_slash_CaM_Ca_n_minus_CaNAB [geometry]
   rate = k3 * PP2B_slash_CaM_Ca_n_minus_CaNAB_slash_PP2B_sbo_30_sbc__slash_PP2B_sbo_30_sbc__cplx
   with k3 = 1.8e-16 litre second^-1
122. PP2B_slash_CaM_Ca_n_minus_CaNAB_slash_PP2B_sbo_31_sbc__1: AMPAR_slash_A845_star__B831_star_845_star_ [geometry] + PP2B_slash_CaM_Ca_n_minus_CaNAB [geometry] <=> PP2B_slash_CaM_Ca_n_minus_CaNAB_slash_PP2B_sbo_31_sbc__slash_PP2B_sbo_31_sbc__cplx [geometry]
   rate = k1 * AMPAR_slash_A845_star__B831_star_845_star_ * PP2B_slash_CaM_Ca_n_minus_CaNAB - k2 * PP2B_slash_CaM_Ca_n_minus_CaNAB_slash_PP2B_sbo_31_sbc__slash_PP2B_sbo_31_sbc__cplx
   with k1 = 1.81064e-16 litre^2 10^-6 mole^-1 second^-1, k2 = 7.2e-16 litre second^-1
123. PP2B_slash_CaM_Ca_n_minus_CaNAB_slash_PP2B_sbo_31_sbc__2: PP2B_slash_CaM_Ca_n_minus_CaNAB_slash_PP2B_sbo_31_sbc__slash_PP2B_sbo_31_sbc__cplx [geometry] => AMPAR_slash_A845_star__B831_star_ [geometry] + PP2B_slash_CaM_Ca_n_minus_CaNAB [geometry]
   rate = k3 * PP2B_slash_CaM_Ca_n_minus_CaNAB_slash_PP2B_sbo_31_sbc__slash_PP2B_sbo_31_sbc__cplx
   with k3 = 1.8e-16 litre second^-1
124. PP2B_slash_CaM_Ca_n_minus_CaNAB_slash_PP2B_sbo_32_sbc__1: AMPAR_slash_A835_star_845_star__B835_star_845_star_ [geometry] + PP2B_slash_CaM_Ca_n_minus_CaNAB [geometry] <=> PP2B_slash_CaM_Ca_n_minus_CaNAB_slash_PP2B_sbo_32_sbc__slash_PP2B_sbo_32_sbc__cplx [geometry]
   rate = k1 * AMPAR_slash_A835_star_845_star__B835_star_845_star_ * PP2B_slash_CaM_Ca_n_minus_CaNAB - k2 * PP2B_slash_CaM_Ca_n_minus_CaNAB_slash_PP2B_sbo_32_sbc__slash_PP2B_sbo_32_sbc__cplx
   with k1 = 1.81064e-16 litre^2 10^-6 mole^-1 second^-1, k2 = 7.2e-16 litre second^-1
125. PP2B_slash_CaM_Ca_n_minus_CaNAB_slash_PP2B_sbo_32_sbc__2: PP2B_slash_CaM_Ca_n_minus_CaNAB_slash_PP2B_sbo_32_sbc__slash_PP2B_sbo_32_sbc__cplx [geometry] => AMPAR_slash_A831_star_845_star__B831_star_ [geometry] + PP2B_slash_CaM_Ca_n_minus_CaNAB [geometry]
   rate = k3 * PP2B_slash_CaM_Ca_n_minus_CaNAB_slash_PP2B_sbo_32_sbc__slash_PP2B_sbo_32_sbc__cplx
   with k3 = 1.8e-16 litre second^-1
126. PP2B_slash_CaM_Ca_n_minus_CaNAB_slash_PP2B_1: AMPAR_memb_slash_A845_star__B845_star_ [geometry_sbo_1_sbc_] + PP2B_slash_CaM_Ca_n_minus_CaNAB [geometry] <=> PP2B_slash_CaM_Ca_n_minus_CaNAB_slash_PP2B_slash_PP2B_cplx [geometry]
   rate = k1 * AMPAR_memb_slash_A845_star__B845_star_ * PP2B_slash_CaM_Ca_n_minus_CaNAB - k2 * PP2B_slash_CaM_Ca_n_minus_CaNAB_slash_PP2B_slash_PP2B_cplx
   with k1 = 2.01182e-17 litre^2 10^-6 mole^-1 second^-1, k2 = 7.2e-16 litre second^-1
127. PP2B_slash_CaM_Ca_n_minus_CaNAB_slash_PP2B_2: PP2B_slash_CaM_Ca_n_minus_CaNAB_slash_PP2B_slash_PP2B_cplx [geometry] => AMPAR_memb_slash_A_B845_star_ [geometry_sbo_1_sbc_] + PP2B_slash_CaM_Ca_n_minus_CaNAB [geometry]
   rate = k3 * PP2B_slash_CaM_Ca_n_minus_CaNAB_slash_PP2B_slash_PP2B_cplx
   with k3 = 1.8e-16 litre second^-1
128. PP2B_slash_CaM_Ca_n_minus_CaNAB_slash_PP2B_sbo_1_sbc__1: AMPAR_memb_slash_A845_star__B845_star_ [geometry_sbo_1_sbc_] + PP2B_slash_CaM_Ca_n_minus_CaNAB [geometry] <=> PP2B_slash_CaM_Ca_n_minus_CaNAB_slash_PP2B_sbo_1_sbc__slash_PP2B_sbo_1_sbc__cplx [geometry]
   rate = k1 * AMPAR_memb_slash_A845_star__B845_star_ * PP2B_slash_CaM_Ca_n_minus_CaNAB - k2 * PP2B_slash_CaM_Ca_n_minus_CaNAB_slash_PP2B_sbo_1_sbc__slash_PP2B_sbo_1_sbc__cplx
   with k1 = 2.01182e-17 litre^2 10^-6 mole^-1 second^-1, k2 = 7.2e-16 litre second^-1
129. PP2B_slash_CaM_Ca_n_minus_CaNAB_slash_PP2B_sbo_1_sbc__2: PP2B_slash_CaM_Ca_n_minus_CaNAB_slash_PP2B_sbo_1_sbc__slash_PP2B_sbo_1_sbc__cplx [geometry] => AMPAR_memb_slash_A845_star__B [geometry_sbo_1_sbc_] + PP2B_slash_CaM_Ca_n_minus_CaNAB [geometry]
   rate = k3 * PP2B_slash_CaM_Ca_n_minus_CaNAB_slash_PP2B_sbo_1_sbc__slash_PP2B_sbo_1_sbc__cplx
   with k3 = 1.8e-16 litre second^-1
130. PP2B_slash_CaM_Ca_n_minus_CaNAB_slash_PP2B_sbo_2_sbc__1: AMPAR_memb_slash_A_B845_star_ [geometry_sbo_1_sbc_] + PP2B_slash_CaM_Ca_n_minus_CaNAB [geometry] <=> PP2B_slash_CaM_Ca_n_minus_CaNAB_slash_PP2B_sbo_2_sbc__slash_PP2B_sbo_2_sbc__cplx [geometry]
   rate = k1 * AMPAR_memb_slash_A_B845_star_ * PP2B_slash_CaM_Ca_n_minus_CaNAB - k2 * PP2B_slash_CaM_Ca_n_minus_CaNAB_slash_PP2B_sbo_2_sbc__slash_PP2B_sbo_2_sbc__cplx
   with k1 = 2.01182e-17 litre^2 10^-6 mole^-1 second^-1, k2 = 7.2e-16 litre second^-1
131. PP2B_slash_CaM_Ca_n_minus_CaNAB_slash_PP2B_sbo_2_sbc__2: PP2B_slash_CaM_Ca_n_minus_CaNAB_slash_PP2B_sbo_2_sbc__slash_PP2B_sbo_2_sbc__cplx [geometry] => AMPAR_memb_slash_A_B [geometry_sbo_1_sbc_] + PP2B_slash_CaM_Ca_n_minus_CaNAB [geometry]
   rate = k3 * PP2B_slash_CaM_Ca_n_minus_CaNAB_slash_PP2B_sbo_2_sbc__slash_PP2B_sbo_2_sbc__cplx
   with k3 = 1.8e-16 litre second^-1
132. PP2B_slash_CaM_Ca_n_minus_CaNAB_slash_PP2B_sbo_3_sbc__1: AMPAR_memb_slash_A845_star__B [geometry_sbo_1_sbc_] + PP2B_slash_CaM_Ca_n_minus_CaNAB [geometry] <=> PP2B_slash_CaM_Ca_n_minus_CaNAB_slash_PP2B_sbo_3_sbc__slash_PP2B_sbo_3_sbc__cplx [geometry]
   rate = k1 * AMPAR_memb_slash_A845_star__B * PP2B_slash_CaM_Ca_n_minus_CaNAB - k2 * PP2B_slash_CaM_Ca_n_minus_CaNAB_slash_PP2B_sbo_3_sbc__slash_PP2B_sbo_3_sbc__cplx
   with k1 = 2.01182e-17 litre^2 10^-6 mole^-1 second^-1, k2 = 7.2e-16 litre second^-1
133. PP2B_slash_CaM_Ca_n_minus_CaNAB_slash_PP2B_sbo_3_sbc__2: PP2B_slash_CaM_Ca_n_minus_CaNAB_slash_PP2B_sbo_3_sbc__slash_PP2B_sbo_3_sbc__cplx [geometry] => AMPAR_memb_slash_A_B [geometry_sbo_1_sbc_] + PP2B_slash_CaM_Ca_n_minus_CaNAB [geometry]
   rate = k3 * PP2B_slash_CaM_Ca_n_minus_CaNAB_slash_PP2B_sbo_3_sbc__slash_PP2B_sbo_3_sbc__cplx
   with k3 = 1.8e-16 litre second^-1
134. PP2B_slash_CaM_Ca_n_minus_CaNAB_slash_PP2B_sbo_4_sbc__1: AMPAR_memb_slash_A831_star_845_star__B845_star_ [geometry_sbo_1_sbc_] + PP2B_slash_CaM_Ca_n_minus_CaNAB [geometry] <=> PP2B_slash_CaM_Ca_n_minus_CaNAB_slash_PP2B_sbo_4_sbc__slash_PP2B_sbo_4_sbc__cplx [geometry]
   rate = k1 * AMPAR_memb_slash_A831_star_845_star__B845_star_ * PP2B_slash_CaM_Ca_n_minus_CaNAB - k2 * PP2B_slash_CaM_Ca_n_minus_CaNAB_slash_PP2B_sbo_4_sbc__slash_PP2B_sbo_4_sbc__cplx
   with k1 = 2.01182e-17 litre^2 10^-6 mole^-1 second^-1, k2 = 7.2e-16 litre second^-1
135. PP2B_slash_CaM_Ca_n_minus_CaNAB_slash_PP2B_sbo_4_sbc__2: PP2B_slash_CaM_Ca_n_minus_CaNAB_slash_PP2B_sbo_4_sbc__slash_PP2B_sbo_4_sbc__cplx [geometry] => AMPAR_memb_slash_A831_star__B845_star_ [geometry_sbo_1_sbc_] + PP2B_slash_CaM_Ca_n_minus_CaNAB [geometry]
   rate = k3 * PP2B_slash_CaM_Ca_n_minus_CaNAB_slash_PP2B_sbo_4_sbc__slash_PP2B_sbo_4_sbc__cplx
   with k3 = 1.8e-16 litre second^-1
136. PP2B_slash_CaM_Ca_n_minus_CaNAB_slash_PP2B_sbo_5_sbc__1: AMPAR_memb_slash_A831_star_845_star__B845_star_ [geometry_sbo_1_sbc_] + PP2B_slash_CaM_Ca_n_minus_CaNAB [geometry] <=> PP2B_slash_CaM_Ca_n_minus_CaNAB_slash_PP2B_sbo_5_sbc__slash_PP2B_sbo_5_sbc__cplx [geometry]
   rate = k1 * AMPAR_memb_slash_A831_star_845_star__B845_star_ * PP2B_slash_CaM_Ca_n_minus_CaNAB - k2 * PP2B_slash_CaM_Ca_n_minus_CaNAB_slash_PP2B_sbo_5_sbc__slash_PP2B_sbo_5_sbc__cplx
   with k1 = 2.01182e-17 litre^2 10^-6 mole^-1 second^-1, k2 = 7.2e-16 litre second^-1
137. PP2B_slash_CaM_Ca_n_minus_CaNAB_slash_PP2B_sbo_5_sbc__2: PP2B_slash_CaM_Ca_n_minus_CaNAB_slash_PP2B_sbo_5_sbc__slash_PP2B_sbo_5_sbc__cplx [geometry] => AMPAR_memb_slash_A831_star_845_star__B [geometry_sbo_1_sbc_] + PP2B_slash_CaM_Ca_n_minus_CaNAB [geometry]
   rate = k3 * PP2B_slash_CaM_Ca_n_minus_CaNAB_slash_PP2B_sbo_5_sbc__slash_PP2B_sbo_5_sbc__cplx
   with k3 = 1.8e-16 litre second^-1
138. PP2B_slash_CaM_Ca_n_minus_CaNAB_slash_PP2B_sbo_6_sbc__1: AMPAR_memb_slash_A831_star__B845_star_ [geometry_sbo_1_sbc_] + PP2B_slash_CaM_Ca_n_minus_CaNAB [geometry] <=> PP2B_slash_CaM_Ca_n_minus_CaNAB_slash_PP2B_sbo_6_sbc__slash_PP2B_sbo_6_sbc__cplx [geometry]
   rate = k1 * AMPAR_memb_slash_A831_star__B845_star_ * PP2B_slash_CaM_Ca_n_minus_CaNAB - k2 * PP2B_slash_CaM_Ca_n_minus_CaNAB_slash_PP2B_sbo_6_sbc__slash_PP2B_sbo_6_sbc__cplx
   with k1 = 2.01182e-17 litre^2 10^-6 mole^-1 second^-1, k2 = 7.2e-16 litre second^-1
139. PP2B_slash_CaM_Ca_n_minus_CaNAB_slash_PP2B_sbo_6_sbc__2: PP2B_slash_CaM_Ca_n_minus_CaNAB_slash_PP2B_sbo_6_sbc__slash_PP2B_sbo_6_sbc__cplx [geometry] => AMPAR_memb_slash_A831_star__B [geometry_sbo_1_sbc_] + PP2B_slash_CaM_Ca_n_minus_CaNAB [geometry]
   rate = k3 * PP2B_slash_CaM_Ca_n_minus_CaNAB_slash_PP2B_sbo_6_sbc__slash_PP2B_sbo_6_sbc__cplx
   with k3 = 1.8e-16 litre second^-1
140. PP2B_slash_CaM_Ca_n_minus_CaNAB_slash_PP2B_sbo_7_sbc__1: AMPAR_memb_slash_A831_star_845_star__B [geometry_sbo_1_sbc_] + PP2B_slash_CaM_Ca_n_minus_CaNAB [geometry] <=> PP2B_slash_CaM_Ca_n_minus_CaNAB_slash_PP2B_sbo_7_sbc__slash_PP2B_sbo_7_sbc__cplx [geometry]
   rate = k1 * AMPAR_memb_slash_A831_star_845_star__B * PP2B_slash_CaM_Ca_n_minus_CaNAB - k2 * PP2B_slash_CaM_Ca_n_minus_CaNAB_slash_PP2B_sbo_7_sbc__slash_PP2B_sbo_7_sbc__cplx
   with k1 = 2.01182e-17 litre^2 10^-6 mole^-1 second^-1, k2 = 7.2e-16 litre second^-1